Chondromalacia
Organism: Homo sapiens
Source: DisGeNet, disease

Members (6):
1. COL11A2, COL2A1, EDN1, FGF14, GATA2, NPPC